SynGO synapse annotation of Zdhhc8
Organism: Mus musculus
Type: Gene Ontology causal activity model
Rationale: Figure 1: DHHC8 specifically binds and palmitoylates GRIP1 (pulldowns for various mutants in HEK293T cells). Figure 2a,b: synaptic localization of DHHC8 was shown by co-localization with Bassoon (BSN) in immunofluorescence imaging of primary hippocampal neurons. Figure 2c: in biochemical fractions, DHHC8 was enriched in PSD fractions. Figure 2g,h: DHHC8 Palmitoylated GRIP1 in primary neurons.. Experimental description: mice were used in these experiments, although not explicitly mentioned. To confirm mouse protein sequence annotation is valid, M&M confirms that the HA-tagged sequences were from mouse; "HA-tagged mouse DHHC5 and DHHC8 and mycHis-tagged human DHHC8 cDNA have been previously described (Fukata et al, 2004; Ohno et al., 2006)." antibody: DHHC5 (Sigma), ZDHHC8 (Everest Biotech) shRNA knockdown: shRNAs (in vector pLKO; Mission shRNA library) targeting sequences identical in both rat and mouse DHHC5 (5'-CCTCAGATGATTCCAAGAGAT-3') or DHHC8 (5'-CTTCAGTATGGCTACCTTCAT-3') were tested for their ability to reduce expression of HA-tagged DHHC5 and DHHC8 mouse cDNAs in cotransfected HEK293T cells.
Gene products: Zdhhc8

Annotated activities:
1. activity of Zdhhc8 [cell fractionation, cell-based assay, confocal microscopy, direct assay, immunodetection assay, qualitative western immunoblotting: PMID 22325201]
   occurs in: postsynapse (part of glutamatergic synapse (part of hippocampal formation)) [PMID 22325201]